Organism: Prochlorococcus marinus (strain NATL1A)

Sub-pathway: CoA from (R)-pantothenate
Step 4 of 5: Phosphopantetheine adenylyltransferase, gene coaD (NATL1_09991), UniProt A2C247, EC 2.7.7.3
  (R)-4'-phosphopantetheine + ATP + H(+) = 3'-dephospho-CoA + diphosphate [RHEA:19801]
  Cofactors: Mg(2+)
  Location: Cytoplasm
  Function: Reversibly transfers an adenylyl group from ATP to 4'-phosphopantetheine, yielding dephospho-CoA (dPCoA) and pyrophosphate.
  Evidence for the pathway: by sequence model

Pathway: coenzyme A biosynthesis (cofactor biosynthesis) in Prochlorococcus marinus (strain NATL1A).
